MNXR100947: Kynurenine 3 monooxygenase

Reaction: H(+) + L-kynurenine + O2 + NADPH = NADP(+) + 3-hydroxy-L-kynurenine + H2O
Mass and charge balanced.
EC numbers: 1.14.13.9 (kynurenine 3-monooxygenase)

The same reaction in each source database:
- BiGG KYN3OX (Kynurenine 3 monooxygenase): H2O H2O + Nicotinamide adenine dinucleotide phosphate + 3 Hydroxy L kynurenine C10H12N2O4 = H+ + Nicotinamide adenine dinucleotide phosphate - reduced + O2 O2 + L Kynurenine C10H12N2O3
- KEGG R01960 (L-kynurenine,NADPH:oxygen oxidoreductase (3-hydroxylating)): L-Kynurenine + Oxygen + NADPH + H+ <=> 3-Hydroxy-L-kynurenine + NADP+ + H2O
- MetaCyc KYNURENINE-3-MONOOXYGENASE-RXN: L-kynurenine + dioxygen + NADPH + H+ => 3-hydroxy-L-kynurenine + H2O + NADP+
- Rhea 20545: L-kynurenine + NADPH + O2 + H(+) = 3-hydroxy-L-kynurenine + NADP(+) + H2O
- SABIO-RK 2007: H+ + NADPH + O2 + L-Kynurenine = H2O + NADP+ + 3-Hydroxy-L-kynurenine
- ModelSEED rxn01438 (L-Kynurenine,NADPH:oxygen oxidoreductase (3-hydroxylating); R01960; kynurenine 3-monooxygenase): NADPH + O2 + H+ + L-Kynurenine = H2O + NADP + 3-Hydroxy-L-kynurenine
- ModelSEED rxn13171 (Kynurenine 3-monooxygenase; YBL098W): NADPH + O2 + H+ + L-Kynurenine = H2O + NADP + 3-Hydroxykynurenine
- ModelSEED rxn19994 (L-kynurenine-3-hydroxylase; KYNURENINE-3-MONOOXYGENASE-RXN.c; L-kynurenine,NADPH:oxygen oxidoreductase (3-hydroxylating); kynurenine 3-hydroxylase; kynurenine 3-monooxygenase; kynurenine hydroxylase): NADPH + O2 + H+ + Kynurenine = H2O + NADP + 3-Hydroxykynurenine
- ModelSEED rxn19995 (L-kynurenine-3-hydroxylase; KYNURENINE-3-MONOOXYGENASE-RXN.m; L-kynurenine,NADPH:oxygen oxidoreductase (3-hydroxylating); kynurenine 3-hydroxylase; kynurenine 3-monooxygenase; kynurenine hydroxylase): NADPH + O2 + H+ + Kynurenine = H2O + NADP + 3-Hydroxykynurenine
- VMH KYN3OX: O2 + h + Nicotinamide adenine dinucleotide phosphate - reduced + L-kynurenine => Water + Nicotinamide adenine dinucleotide phosphate + 3-hydroxy-L-kynurenine
